MNXR163348: 3-Methylbutanoyl Coenzyme A: (Acceptor) 2, 3-Oxidoreductase Valine, Leucine And Isoleucine Degradation

Reaction: ubiquinol-10 (MNXM1108515) + 3-methylbut-2-enoyl-CoA (MNXM1363971) = 3-methylbutanoyl-CoA (MNXM1363975) + ubiquinone-10 (MNXM1364539)
Mass and charge balanced.
Compounds:
- ubiquinol-10 (MNXM1108515; chebi:64183), C59H92O4, charge 0, SMILES COC1=C(O)C(C)=C(C/C=C(\C)CC/C=C(\C)CC/C=C(\C)CC/C=C(\C)CC/C=C(\C)CC/C=C(\C)CC/C=C(\C)CC/C=C(\C)CC/C=C(\C)CCC=C(C)C)C(O)=C1OC
- 3-methylbut-2-enoyl-CoA (MNXM1363971; chebi:57344), C26H38N7O17P3S, charge -4, SMILES CC(C)=CC(=O)SCCNC(=O)CCNC(=O)[C@H](O)C(C)(C)COP(=O)([O-])OP(=O)([O-])OC[C@H]1O[C@@H](N2C=NC3=C2N=CN=C3N)[C@H](O)[C@@H]1OP(=O)([O-])[O-]
- 3-methylbutanoyl-CoA (MNXM1363975; chebi:57345), C26H40N7O17P3S, charge -4, SMILES CC(C)CC(=O)SCCNC(=O)CCNC(=O)[C@H](O)C(C)(C)COP(=O)([O-])OP(=O)([O-])OC[C@H]1O[C@@H](N2C=NC3=C2N=CN=C3N)[C@H](O)[C@@H]1OP(=O)([O-])[O-]
- ubiquinone-10 (MNXM1364539; chebi:46245), C59H90O4, charge 0, SMILES COC1=C(OC)C(=O)C(C/C=C(\C)CC/C=C(\C)CC/C=C(\C)CC/C=C(\C)CC/C=C(\C)CC/C=C(\C)CC/C=C(\C)CC/C=C(\C)CC/C=C(\C)CCC=C(C)C)=C(C)C1=O

The same reaction in each source database:
- BiGG r0655 (3-Methylbutanoyl Coenzyme A: (Acceptor) 2, 3-Oxidoreductase Valine, Leucine And Isoleucine Degradation): 3-Methylbut-2-enoyl-CoA + Ubiquinol-10 = Isovaleryl-CoA + Ubiquinone-10
- VMH r0655: Isovaleryl-CoA + ubiquinone-10 => 3-methylbut-2-enoyl-CoA(4-) + Ubiquinol-10
